MNXR170985: (phenol)carboxyphthiodiolenone synthase

Reaction: 17-(4-hydroxyphenyl)heptadecanoyl-[(phenol)carboxyphthiodiolenone synthase] + 3 malonyl-CoA + 2 (S)-methylmalonyl-CoA + 5 NADPH = C35-(phenol)carboxyphthiodiolenone-[(phenol)carboxyphthiodiolenone synthase] + 5 CO2 + 5 NADP(+) + 5 CoA + 2 H2O
Not balanced or not checked.
Compounds:
- 17-(4-hydroxyphenyl)heptadecanoyl-[(phenol)carboxyphthiodiolenone synthase] (MNXM1090854; rheaG:14272)
- malonyl-CoA (MNXM1106093; chebi:57384), C24H33N7O19P3S, charge -5, SMILES CC(C)(COP(=O)([O-])OP(=O)([O-])OC[C@H]1O[C@@H](N2C=NC3=C2N=CN=C3N)[C@H](O)[C@@H]1OP(=O)([O-])[O-])[C@@H](O)C(=O)NCCC(=O)NCCSC(=O)CC(=O)[O-]
- (S)-methylmalonyl-CoA (MNXM1107904; chebi:57327), C25H35N7O19P3S, charge -5, SMILES C[C@@H](C(=O)[O-])C(=O)SCCNC(=O)CCNC(=O)[C@H](O)C(C)(C)COP(=O)([O-])OP(=O)([O-])OC[C@H]1O[C@@H](N2C=NC3=C2N=CN=C3N)[C@H](O)[C@@H]1OP(=O)([O-])[O-]
- NADPH (MNXM738702; chebi:57783), C21H26N7O17P3, charge -4, SMILES NC(=O)C1=CN([C@@H]2O[C@H](COP(=O)([O-])OP(=O)([O-])OC[C@H]3O[C@@H](N4C=NC5=C4N=CN=C5N)[C@H](OP(=O)([O-])[O-])[C@@H]3O)[C@@H](O)[C@H]2O)C=CC1
- C35-(phenol)carboxyphthiodiolenone-[(phenol)carboxyphthiodiolenone synthase] (MNXM1091017; rheaG:14989)
- CO2 (MNXM13; chebi:16526), CO2, charge 0, SMILES O=C=O
- NADP(+) (MNXM5; chebi:58349), C21H25N7O17P3, charge -3, SMILES NC(=O)C1=CC=C[N+]([C@@H]2O[C@H](COP(=O)([O-])OP(=O)([O-])OC[C@H]3O[C@@H](N4C=NC5=C4N=CN=C5N)[C@H](OP(=O)([O-])[O-])[C@@H]3O)[C@@H](O)[C@H]2O)=C1
- CoA (MNXM727276; chebi:57287), C21H32N7O16P3S, charge -4, SMILES CC(C)(COP(=O)([O-])OP(=O)([O-])OC[C@H]1O[C@@H](N2C=NC3=C2N=CN=C3N)[C@H](O)[C@@H]1OP(=O)([O-])[O-])[C@@H](O)C(=O)NCCC(=O)NCCS
- H2O (WATER; mnx:WATER), H2O, charge 0, SMILES [H]O[H]
EC numbers: 2.3.1.292 ((phenol)carboxyphthiodiolenone synthase)

The same reaction in each source database:
- Rhea 57756: 17-(4-hydroxyphenyl)heptadecanoyl-[(phenol)carboxyphthiodiolenone synthase] + 2 (S)-methylmalonyl-CoA + 3 malonyl-CoA + 5 NADPH + 10 H(+) = C35-(phenol)carboxyphthiodiolenone-[(phenol)carboxyphthiodiolenone synthase] + 5 CO2 + 5 NADP(+) + 5 CoA + 2 H2O
